Pathway: polypeptide chain elongation
Organism: Streptococcus pyogenes serotype M28 (strain MGAS6180)

Class: Protein biosynthesis

Member: Elongation factor P, gene efp (M28_Spy1534), UniProt Q48RL6
  Location: Cytoplasm
  Function: Involved in peptide bond synthesis. Stimulates efficient translation and peptide-bond synthesis on native or reconstituted 70S ribosomes in vitro. Probably functions indirectly by altering the affinity of the ribosome for aminoacyl-tRNA, thus increasing their reactivity as acceptors for peptidyl transferase.
  Evidence for the pathway: by sequence model
